Candidate Homo sapiens genes, from OCR of the figure and alias matching: RBX1, CUL3, KEAP1, GCLM, NQO1

Caption: The NRF2/KEAP1 signaling pathway adapted from [17]. (A) Under basal conditions, Nrf2 remains inactive in the cytoplasm bound to its regulatory protein Keap1. This protein is associated with the CUL3-RBX1 complex, allowing the transfer of ubiquitin (Ub) to the Lys residues located between the DLG and ETGE motifs of the Nrf2 Neh2 domain. Then, degradation of Nrf2 occurs by ubiquitination and recognition by the proteasome 26S. (B) During oxidative stress, Cys residues at KEAP1 are oxidized at their BTB and/or IVR domains, inducing dissociation between Nrf2 and Keap1. Nrf2 is released to the cytoplasm and, after accumulation, it is translocated to the nucleus where it binds to the small aponeurotic muscle fibrosarcoma (sMaf) proteins and induces the expression of antioxidant and detoxifying genes coding for enzymes that neutralize ROS and restore redox balance. (C) To restore redox balance, Keap1 is translocated to the nucleus and translocates Nrf2 back to the cytoplasm. This controls the time of the antioxidant and detoxifying response. ARE, antioxidant response element; BTB, Broad complex Tramtrack and Bric-a-Brac; Cul3, Cullin 3 protein; DLG, low-affinity motif of the Nrf2 Neh2 domain; E3, E3 ubiquitin ligase; ETGE, high-affinity motif of the Nrf2 Neh2 domain; GCLM, Glutamate-cysteine ligase modifier subunit; GST, Glutathione S-Transferase; HO-1, Heme Oxygenase-1; Keap1, Kelch-like ECH-associated protein 1; NQO-1, NADPH: Quinone Oxidoreductase 1; Nrf2, nuclear transcription factor erythroid 2-related factor 2; RBX1, RING box protein-1; sMaF, small aponeurotic muscle fibrosarcoma proteins; Ub, ubiquitin
Paper: Mechanisms of Keap1/Nrf2 modulation in bacterial infections: implications in persistence and clearance. Marco Antonio Romero-Durán, et al. Front Immunol. 2024;15(NA). PMC11700987, F1
Pathway figure: NRF2/KEAP1 signaling pathway adapted from [17]
